Piperonyl Butoxide
Musca domestica, Comparative Toxicogenomics Database, MeSH D010882

Interactions in context:
- PARA gene mutant form results in decreased susceptibility to [Pyrethrins co-treated with Piperonyl Butoxide] (PMID 29183579)
